Left side:
- 2 x a 2,3-di-O-phytanyl-sn-glycerophospholipid [a 2,3-di-O-phytanyl-sn-glycerophospholipid(1−)]: CHEBI:194024; formula C43H87O6PR, charge -1; SMILES [1*]OP(=O)([O-])OC[C@H](COCC[C@H](C)CCC[C@H](C)CCC[C@H](C)CCCC(C)C)OCC[C@H](C)CCC[C@H](C)CCC[C@H](C)CCCC(C)C
- 2 x AH2 [hydrogen donor]: CHEBI:17499; formula H2R, charge 0; SMILES [H]*[H]
- 4 x S-adenosyl-L-methionine [S-adenosyl-L-methionine zwitterion]: CHEBI:59789; formula C15H23N6O5S, charge 1; SMILES C[S+](CC[C@H]([NH3+])C(=O)[O-])C[C@H]1O[C@@H](n2cnc3c(N)ncnc32)[C@H](O)[C@@H]1O
Right side:
- a glycerol dibiphytanyl glycerol tetraether phospholipid [a glycerol dibiphytanyl glycerol tetraether phospholipid(2−)]: CHEBI:194022; formula C86H170O12P2R2, charge -2; SMILES [1*]OP(=O)([O-])OC[C@@H]1COCC[C@H](C)CCC[C@H](C)CCC[C@H](C)CCCC(C)CCC(C)CCC[C@@H](C)CCC[C@@H](C)CCC[C@@H](C)CCO[C@H](COP(=O)([O-])O[1*])COCC[C@H](C)CCC[C@H](C)CCC[C@H](C)CCCC(C)CCC(C)CCC[C@@H](C)CCC[C@@H](C)CCC[C@@H](C)CCO1
- 4 x 5'-deoxyadenosine: CHEBI:17319; formula C10H13N5O3, charge 0; SMILES C[C@H]1O[C@@H](n2cnc3c(N)ncnc32)[C@H](O)[C@@H]1O
- 4 x L-methionine [L-methionine zwitterion]: CHEBI:57844; formula C5H11NO2S, charge 0; SMILES CSCC[C@H]([NH3+])C(=O)[O-]
- 4 x H(+) [hydron]: CHEBI:15378; formula H, charge 1; SMILES [H+]
- 2 x A [hydrogen acceptor]: CHEBI:13193; formula R, charge 0; SMILES *
Reaction SMILES (left to right): [1*]OP(=O)([O-])OC[C@H](COCC[C@H](C)CCC[C@H](C)CCC[C@H](C)CCCC(C)C)OCC[C@H](C)CCC[C@H](C)CCC[C@H](C)CCCC(C)C.[1*]OP(=O)([O-])OC[C@H](COCC[C@H](C)CCC[C@H](C)CCC[C@H](C)CCCC(C)C)OCC[C@H](C)CCC[C@H](C)CCC[C@H](C)CCCC(C)C.[H]*[H].[H]*[H].C[S+](CC[C@H]([NH3+])C(=O)[O-])C[C@H]1O[C@@H](N2C=NC3=C2N=CN=C3N)[C@H](O)[C@@H]1O.C[S+](CC[C@H]([NH3+])C(=O)[O-])C[C@H]1O[C@@H](N2C=NC3=C2N=CN=C3N)[C@H](O)[C@@H]1O.C[S+](CC[C@H]([NH3+])C(=O)[O-])C[C@H]1O[C@@H](N2C=NC3=C2N=CN=C3N)[C@H](O)[C@@H]1O.C[S+](CC[C@H]([NH3+])C(=O)[O-])C[C@H]1O[C@@H](N2C=NC3=C2N=CN=C3N)[C@H](O)[C@@H]1O>>[1*]OP(=O)([O-])OC[C@@H]1COCC[C@H](C)CCC[C@H](C)CCC[C@H](C)CCCC(C)CCC(C)CCC[C@@H](C)CCC[C@@H](C)CCC[C@@H](C)CCO[C@H](COP(=O)([O-])O[1*])COCC[C@H](C)CCC[C@H](C)CCC[C@H](C)CCCC(C)CCC(C)CCC[C@@H](C)CCC[C@@H](C)CCC[C@@H](C)CCO1.C[C@H]1O[C@@H](N2C=NC3=C(N)N=CN=C32)[C@H](O)[C@@H]1O.C[C@H]1O[C@@H](N2C=NC3=C(N)N=CN=C32)[C@H](O)[C@@H]1O.C[C@H]1O[C@@H](N2C=NC3=C(N)N=CN=C32)[C@H](O)[C@@H]1O.C[C@H]1O[C@@H](N2C=NC3=C(N)N=CN=C32)[C@H](O)[C@@H]1O.CSCC[C@H]([NH3+])C(=O)[O-].CSCC[C@H]([NH3+])C(=O)[O-].CSCC[C@H]([NH3+])C(=O)[O-].CSCC[C@H]([NH3+])C(=O)[O-].*.*.[H+].[H+].[H+].[H+]
Status: approved, chemically balanced.

Literature: PMID:35318330, PMID:35882349

These participants make up RHEA:74691: 2 a 2,3-di-O-phytanyl-sn-glycerophospholipid + 2 AH2 + 4 S-adenosyl-L-methionine = a glycerol dibiphytanyl glycerol tetraether phospholipid + 4 5'-deoxyadenosine + 4 L-methionine + 2 A + 4 H(+)
Cross-references: MetaCyc RXN-23586
General form of 2 reaction(s):
- 2 archaetidylglycerol + 2 AH2 + 4 S-adenosyl-L-methionine = glycerol dibiphytanyl glycerol tetraether glycerophospholipid + 4 5'-deoxyadenosine + 4 L-methionine + 2 A + 4 H(+) (RHEA:74535)
- 2 archaeol + 2 AH2 + 4 S-adenosyl-L-methionine = glycerol dibiphytanyl glycerol tetraether + 4 5'-deoxyadenosine + 4 L-methionine + 2 A + 4 H(+) (RHEA:74683)
